LINC01235 (Homo sapiens): relations recorded in Comparative Toxicogenomics Database

LINC01235 is affected by 17beta-estradiol [PMID 31614463]; 4,4'-sulfonyldiphenol [PMID 31601247]; O-methyleugenol [PMID 32234424]; aflatoxin B1 [PMID 30157460]; benzo[a]pyrene [PMID 32234424]; benzo[e]pyrene [PMID 30157460]; cadmium atom [PMID 29741670]; methapyrilene [PMID 30157460].